MNXR186874: reaction in the MetaNetX namespace

Reaction: (+)-artemisinic alcohol + Reduced flavin + O2 = Flavin + (+)-artemisinic aldehyde + 2 H2O
Not balanced or not checked.

The same reaction in each source database:
- ModelSEED rxn46437: O2 + Reduced flavin + artemisinic alcohol = 2 H2O + H+ + Flavin + artemisinic aldehyde
